Pathway: protein lipoylation via endogenous pathway
Organism: Streptomyces coelicolor (strain ATCC BAA-471 / A3(2) / M145)

Class: Protein modification

Sub-pathway: protein N(6)-(lipoyl)lysine from octanoyl-[acyl-carrier-protein]
Step 1 of 2: Octanoyltransferase, gene lipB (SCO2193), UniProt Q8CK04, EC 2.3.1.181
  octanoyl-[ACP] + L-lysyl-[protein] = N(6)-octanoyl-L-lysyl-[protein] + holo-[ACP] + H(+) [RHEA:17665]
  Location: Cytoplasm
  Evidence for the pathway: by sequence model
Step 2 of 2: Lipoyl synthase, gene lipA (SCO2194), UniProt Q9S2P2, EC 2.8.1.8
  [[Fe-S] cluster scaffold protein carrying a second [4Fe-4S](2+) cluster] + N(6)-octanoyl-L-lysyl-[protein] + 2 oxidized [2Fe-2S]-[ferredoxin] + 2 S-adenosyl-L-methionine + 4 H(+) = [[Fe-S] cluster scaffold protein] + N(6)-[(R)-dihydrolipoyl]-L-lysyl-[protein] + 4 Fe(3+) + 2 hydrogen sulfide + 2 5'-deoxyadenosine + 2 L-methionine + 2 reduced [2Fe-2S]-[ferredoxin] [RHEA:16585]
  Cofactors: [4Fe-4S] cluster
  Location: Cytoplasm
  Evidence for the pathway: by sequence model
